LPS core biosynthesis in Stenotrophomonas maltophilia (strain R551-3)

Class: Bacterial outer membrane biogenesis

Member: 3-deoxy-D-manno-octulosonic acid kinase, gene kdkA (Smal_0850), UniProt B4SLP5, EC 2.7.1.166
  an alpha-Kdo-(2->6)-lipid IVA + ATP = a 4-O-phospho-alpha-Kdo-(2->6)-lipid IVA + ADP + H(+) [RHEA:74271]
  Location: Cell inner membrane; Peripheral membrane protein; Cytoplasmic side
  Evidence for the pathway: by sequence model
